The Centipede Spooky Toxin (Scoloptoxin-15) Family (TC 8.B.44)
============================================================

Transporter Classification Database family. Class 8: Accessory Factors Involved in Transport; subclass 8.B: Ribosomally synthesized protein/peptide toxins/agonists that target channels and carriers. 3 transport systems.

8.B.44.1.1  Ssm Spooky toxin of 76 aas and 1 N-terminal TMS. See family description for a detailed description of this protein (Wang et al. 2022).
  Example: Ssm of Scolopendra subspinipes mutilans
  Protein: AUW64492.1 - ssm spooky toxin - Scolopendra subspinipes - 1 TMS

8.B.44.1.2  U-scoloptoxin(15)-Er1a; U-SLPTX(15)-Er1a of 80 aas and 1 N-terminal TMS.
  Example: Er1a of Ethmostigmus rubripes
  Protein: P0DQH1 - U-scoloptoxin(15)-Er1a - Ethmostigmus rubripes (Giant centipede) - 1 TMS - Secreted

8.B.44.1.3  Scolopendra 5848 Da toxin of 34 aas
  Example: Scolopendra of Scolopendra viridicornis nigra
  Protein: P0C8C2 - Scolopendra 5848.48 Da toxin - Scolopendra viridicornis nigra (Brazilian giant centipede) - Secreted